Illustration of the effects of polycystins dysfunctioning on EGFR and MAPK/ERK pathway
Autosomal dominant polycystic kidney disease and pioglitazone for its therapy: a comprehensive review with an emphasis on the molecular pathogenesis and pharmacological aspects. Aryendu Kumar Saini, et al. Mol Med. 2020;26:128. PMC7731470, F4

Illustration of the effects of polycystins dysfunctioning on EGFR and MAPK/ERK pathway. "Epidermal growth factor" (EGF) and "Insulin-like growth factor-1" (IGF-1) act as ligands for the epidermal growth factor receptor (EGFR). When gets activated by these ligands, dimerization of receptor is induced that leads to the activation of the tyrosine kinase activity of the receptor which further leads to the phosphorylation of tyrosine residues on each other (autophosphorylation) to form phosphotyrosine (shown by letter, 't'). The “growth factor receptor-bound protein-2” (GRB2) is an adaptor protein that helps to transduce the signals from EGFR to "Rouss avian sarcoma" (RAS) protein. GRB2 binds to phosphotyrosine and SOS protein via its SH2 and SH3 domains, respectively. The GRB2/SOS complex now activates the RAS. RAS in turn activates the RAF (protein kinase activity of RAF gets activated) that phosphorylates the mitogen-activated protein kinase kinase (MEK). MEK phosphorylates the extracellular signal-regulated kinase (ERK); also known as mitogen-activated protein kinase (MAPK) which further phosphorylates several other proteins that regulate cell proliferation, and differentiation. Decreased polycystin-1 expression lowers the activation threshold of the MAPK/ ERK pathway by IGF-1 and increased EGF-induced inward currents in kidney epithelial cell lines are produced due to over-expression of polycystin-2; together lead cystogenesis (Ma et al. ; Parker et al. )

Candidate Homo sapiens genes, from OCR of the figure and alias matching: IGF1, EGF, EGFR, GRB2
